MNXR180906: UDP-galactose:O-glycan 1,2-alpha-D-galactosyltransferase (4hproara(aragal)gal)

Reaction: UDP (MNXM1102128) + Hyp(4-b1)Ara(2-b1)Ara[(2-a1)Gal](3-a1)Gal (MNXM148283) = UDP-alpha-D-galactose (MNXM1104754) + Hyp(4-b1)Ara[(2-b1)Ara](3-a1)Gal (MNXM147487)
Not balanced or not checked.

The same reaction in each source database:
- ModelSEED rxn35323 (UDP-galactose:O-glycan 1,2-alpha-D-galactosyltransferase (4hproara(aragal)gal); R_A2GALT3): UDP-galactose + Hyp(4-b1)Ara[(2-b1)Ara](3-a1)Gal = UDP + Hyp(4-b1)Ara(2-b1)Ara[(2-a1)Gal](3-a1)Gal
